# alpha-galactosidase
KEGG ortholog K07406
Symbol: melA
EC: 3.2.1.22

[Reactions catalysed]
* Melibiose + H2O <=> D-Galactose + D-Glucose (R01101)
* Raffinose + H2O <=> D-Galactose + Sucrose (R01103)
* 3-beta-D-Galactosyl-sn-glycerol + H2O <=> D-Galactose + Glycerol (R01104)
* alpha-D-Galactosyl-(1->3)-1D-myo-inositol + H2O <=> myo-Inositol + D-Galactose (R01194)
* Epimelibiose + H2O <=> D-Mannose + D-Galactose (R01329)
* Melibiitol + H2O <=> D-Sorbitol + D-Galactose (R02926)
* alpha-D-Galactosyl-(1->4)-beta-D-galactosyl-(1->4)-beta-D-glucosyl-(1<->1)-ceramide + H2O <=> D-Galactose + Lactosylceramide (R03618)
* Stachyose + H2O <=> Raffinose + D-Galactose (R03634)
* Digalactosylceramide + H2O <=> Galactosylceramide + D-Galactose (R04019)
* Digalactosyl-diacylglycerol + H2O <=> 1,2-Diacyl-3-beta-D-galactosyl-sn-glycerol + D-Galactose (R04470)
* D-Gal alpha 1->6D-Gal alpha 1->6D-Glucose + H2O <=> D-Galactose + Melibiose (R05549)
* H2O + Globotriaosylceramide <=> D-Galactose + Lactosylceramide (R05961)
* Melibiose + H2O <=> D-Galactose + D-Glucose (R06091)
* Galabiosylceramide + H2O <=> Galactosylceramide + D-Galactose (R06094)

[Pathways]
* Galactose metabolism (map00052)
* Glycerolipid metabolism (map00561)
* Sphingolipid metabolism (map00600)
* Glycosphingolipid biosynthesis - globo and isoglobo series (map00603)
* Metabolic pathways (map01100)

[Functional classification]
* Enzymes > 3. Hydrolases > 3.2  Glycosylases > 3.2.1  Glycosidases, i.e. enzymes that hydrolyse O- and S-glycosyl compounds > 3.2.1.22  alpha-galactosidase

[Genes in model organisms]
* Escherichia coli K-12 MG1655: melA
* Bacillus subtilis subsp. subtilis 168: melA

[Cross-references]
* COG: COG1486
* GO: 0004557
* CAZy: GH4

[References]
* Morabbi Heravi K et al. The melREDCA Operon Encodes a Utilization System for the Raffinose Family of Oligosaccharides in Bacillus subtilis. J Bacteriol 201:e00109-19 (2019) doi:10.1128/JB.00109-19
